A lipid-related gene of Homo sapiens (LIPID MAPS Proteome Database).

EC Number: 3.1.4.12
Summary: This gene encodes a protein which was initially identified as a sphingomyelinase based on sequence similarity between bacterial sphingomyelinases and a yeast protein. Subsequent studies showed that its biological function is less likely to be as a sphingomyelinase and instead as a lysophospholipase. [provided by RefSeq, Oct 2009]
Biophysicochemical Properties: pH dependence: Optimum pH is 6.5-7.5.;
Catalytic Activity: Sphingomyelin + H(2)O = N-acylsphingosine + phosphocholine.
Cofactor: Name=Mg(2+); Xref=ChEBI
Function: Converts sphingomyelin to ceramide. Hydrolyze 1-acyl-2- lyso-sn-glycero-3-phosphocholine (lyso-PC) and 1-O-alkyl-2-lyso- sn-glycero-3-phosphocholine (lyso-platelet-activating factor). The physiological substrate seems to be Lyso-PAF.
Pathway: Lipid metabolism; sphingolipid metabolism.
Similarity: Belongs to the neutral sphingomyelinase family.
Subcellular Location: Membrane; Multi-pass membrane protein.
KEGG pathways: Sphingolipid metabolism
BioCyc pathways: sphingomyelin metabolism
Reactome pathways: Ceramide signalling; Glycosphingolipid metabolism
GO function: metal ion binding (IEA); sphingomyelin phosphodiesterase activity (TAS)
GO process: apoptotic signaling pathway (TAS); ceramide biosynthetic process (IEA); glycosphingolipid metabolic process (TAS); neurotrophin TRK receptor signaling pathway (TAS); response to mechanical stimulus (IEA); small molecule metabolic process (TAS); sphingolipid metabolic process (TAS); sphingomyelin metabolic process (TAS)
GO component: caveola (IEA); integral component of plasma membrane (TAS); plasma membrane (TAS)
Domains: Endonuclease/exonuclease/phosphatase

Together, these records describe SMPD2, sphingomyelin phosphodiesterase 2, neutral membrane (neutral sphingomyelinase) (Homo sapiens).